TAF1B (Homo sapiens): relations recorded in Comparative Toxicogenomics Database
Gene-to-gene relations here were derived automatically, often by joining two papers through a shared chemical. They need not mean that one gene acts on the other.

TAF1B has its expression controlled by NOG [PMID 27188386].
TAF1B has its state changed by AQP7 [PMID 11972053, 32406909]; AQP9 [PMID 11972053, 19341753, 32406909]; AS3MT [PMID 28537708, 32406909]; CTSL [PMID 23968587, 32406909]; GSTO1 [PMID 16930657, 32406909]; PNP [PMID 12928150, 19248796, 32406909]; SLCO1B1 [PMID 16479312, 32406909].
TAF1B is affected by (-)-epigallocatechin 3-gallate [PMID 22079256]; 2-methylcholine [PMID 21179406]; Lactic Acid [PMID 30851411]; Resveratrol [PMID 23557933]; aristolochic acid A [PMID 33212167]; arsenite(3-) [PMID 32406909]; atrazine [PMID 22378314]; benzo[a]pyrene [PMID 27901495]; bisphenol A [PMID 29275510]; cadmium atom [PMID 35301059]; cobalt dichloride [PMID 19320972]; copper(II) sulfate [PMID 19549813]; dicrotophos [PMID 28302478]; dorsomorphin [PMID 27188386]; lead(0) [PMID 19921347]; nickel sulfate [PMID 16780908]; phenylmercury acetate [PMID 26272509, 27188386]; potassium chromate [PMID 22079256]; silicon dioxide [PMID 25895662]; temozolomide [PMID 31758290]; trichloroethene [PMID 22771849]; valproic acid [PMID 23179753, 26272509, 27188386].
TAF1B is in a complex with G3BP1.